1-(7-(2-chlorophenyl)-8-(4-chlorophenyl)-2-methylpyrazolo(1,5-a)-(1,3,5)triazin-4-yl)-3-ethylaminoazetidine-3-carboxylic acid amide
organism not stated, Comparative Toxicogenomics Database, MeSH C523983

Interactions in context:
- 1-(7-(2-chlorophenyl)-8-(4-chlorophenyl)-2-methylpyrazolo(1,5-a)-(1,3,5)triazin-4-yl)-3-ethylaminoazetidine-3-carboxylic acid amide binds to and results in decreased activity of CNR1 protein (PMID 17630359)
